Ortholog: methylmalonyl-CoA decarboxylase subunit epsilon
KEGG ortholog K23360
Symbol: mmdE

Functional classification
  KEGG Orthology (KO) > Brite Hierarchies > Protein families: signaling and cellular processes > Transporters
  Transporters > Other transporters > Primary active transporters

Cross-references
  TC: 3.B.1.1.2

References
  Huder JB and Dimroth P. Sequence of the sodium ion pump methylmalonyl-CoA decarboxylase from Veillonella parvula. J Biol Chem 268:24564-71 (1993) PMID:8227015
